Compound: Mallogenin-3-o-alpha-L-rhamnopyranoside
KEGG compound C17522
Also called: Malloside

## Properties
Formula: C29H44O9
Exact mass: 536.2985
Mol weight: 536.6543

## Classification
Glycosides > O-glycosides > Cardiac glycosides

## Cross-references
CAS: 17489-40-6
PubChem: 96023867
ChEBI: 81155
NIKKAJI: J53.673C
